L-valine biosynthesis in Rickettsia prowazekii (strain Madrid E)

Class: Amino-acid biosynthesis

Sub-pathway: L-valine from pyruvate
Step 4 of 4: Probable branched-chain-amino-acid aminotransferase, gene ilvE (RP428), UniProt O05970, EC 2.6.1.42
  L-leucine + 2-oxoglutarate = 4-methyl-2-oxopentanoate + L-glutamate [RHEA:18321]
  L-isoleucine + 2-oxoglutarate = (S)-3-methyl-2-oxopentanoate + L-glutamate [RHEA:24801]
  L-valine + 2-oxoglutarate = 3-methyl-2-oxobutanoate + L-glutamate [RHEA:24813]
  Cofactors: pyridoxal 5'-phosphate
